Relations of Homo sapiens TPX2 in Comparative Toxicogenomics Database, through Pathway Commons
Pathway Commons computed the links between genes from records about chemicals. Many just mean that two genes share a chemical or a treatment in the cited papers.

TPX2 has its expression controlled by INS [PMID 28628672]; NAT10 [PMID 35877022].
TPX2 has its state changed by AQP7 [PMID 11972053, 32406909]; AQP9 [PMID 11972053, 19341753, 32406909]; AS3MT [PMID 28537708, 32406909]; CTSL [PMID 23968587, 32406909]; GSTO1 [PMID 16930657, 32406909]; OGA; PNP [PMID 12928150, 19248796, 32406909]; SLCO1B1 [PMID 16479312, 32406909].
TPX2 is affected by 17beta-estradiol [PMID 19167446, 25210133]; 17beta-hydroxy-17-methylestra-4,9,11-trien-3-one [PMID 17010196]; 2,3-dimethoxynaphthalene-1,4-dione [PMID 19031421]; 2-palmitoylglycerol [PMID 37199045]; 3-isobutyl-1-methyl-7H-xanthine [PMID 28628672]; 4,4'-sulfonyldiphenol [PMID 27685785]; Copper [PMID 20971185]; Dasatinib [PMID 20579391]; Enterolactone [PMID 19167446]; FR900359 [PMID 37730182]; N-Nitrosopyrrolidine [PMID 32234424]; N-methyl-4-phenylpyridinium [PMID 24810058]; NS-398 [PMID 11494140]; Resveratrol [PMID 19167446]; SP2509 [PMID 29581250]; Zinc deficiency [PMID 22171008]; aflatoxin B1 [PMID 20106945]; all-trans-retinoic acid [PMID 16249480, 33167477]; antimycin A [PMID 33512557]; aristolochic acid A [PMID 33212167]; arsenite(3-) [PMID 32406909]; azathioprine [PMID 22623647]; azoxystrobin [PMID 33512557]; belinostat [PMID 19606018]; benzo[a]pyrene diol epoxide I [PMID 19150397, 20382639].
TPX2 is affected by bicalutamide [PMID 15638997]; bis(2-chloroethyl) sulfide [PMID 25102026]; bis(2-ethylhexyl) phthalate [PMID 31163220]; bisphenol A [PMID 17706920, 28628672, 29275510, 30903817, 30980863, 35667523]; cadmium atom [PMID 19031421, 21120746]; caffeine [PMID 35688186]; calcitriol [PMID 21592394]; cisplatin [PMID 25270620, 27594783]; cobalt dichloride [PMID 19320972, 19376846]; copper(II) oxide [PMID 22077320]; copper(II) sulfate [PMID 19549813]; coumarin [PMID 35688186]; coumestrol [PMID 19167446]; cyclosporin A [PMID 20106945, 21632981, 25562108]; deguelin [PMID 33512557]; dexamethasone [PMID 28628672]; diallyl trisulfide [PMID 34995734]; dibutyl phthalate [PMID 36828243]; doxorubicin [PMID 29803840]; enzyme inhibitor [PMID 23301498]; fenpyroximate [PMID 33512557]; geraniol [PMID 27683099]; indometacin [PMID 28628672]; irinotecan [PMID 15956246]; ivermectin [PMID 32959892].
TPX2 is affected by leflunomide [PMID 28988120]; lucanthone [PMID 21148553]; menadione [PMID 20044591]; nickel atom [PMID 19031421, 25583101]; niclosamide [PMID 28284560]; palbociclib [PMID 22869556]; paracetamol [PMID 26690555, 29067470, 33387578]; perfluorooctane-1-sulfonic acid [PMID 27153767]; perfluorooctanoic acid [PMID 26879310]; phorbol 13-acetate 12-myristate [PMID 19031421]; picoxystrobin [PMID 33512557]; progesterone [PMID 21795739, 23012394, 23018184]; pyrimidifen [PMID 33512557]; ribonucleotide; rotenone [PMID 33512557]; sodium arsenite [PMID 29301061]; sunitinib [PMID 31533062]; tebufenpyrad [PMID 33512557]; testosterone [PMID 21592394]; tetrachloroethene [PMID 19031421]; thifluzamide [PMID 33512557]; trichostatin A [PMID 19606018]; triclosan [PMID 30510588]; troglitazone [PMID 19140230]; tunicamycin [PMID 29453283].
TPX2 is affected by valproic acid [PMID 17292431, 25979313, 29154799]; zoledronic acid [PMID 24714768].
TPX2 is in a complex with AURKA; G3BP1.